RNASE4: pathway-derived functional interactions
Reactome functional interaction network. Organism: Homo sapiens.

- RNASE4 is acted on by [expression control] CEBPB, FOS.